Complex: Interleukin-36 antagonist complex
Organism: Homo sapiens
Complex Portal accession: CPX-10343
Also called: IL1RP3-IL1RRP2 complex; IL1L1-IL1RRP2 complex; IL1HY1-IL1RRP2 complex; IL1F5-IL1RRP2 complex; FIL1D-IL1RRP2 complex; IL36RN-IL36 complex
Assembly: Heterodimer

Buffering complex which negatively regulates the IL36 signalling pathway by blocking IL1RL1-IL1RAP mediated activation of NFKB and MAP kinase pathways. IL36RN performs an antagonistic role by competitively binding to IL1RL1, suppressing IL36 agonist recognition and IL1RAP recruitment. In addition to its inhibitory role, IL36RN can proactively induce upregulation of IL4 (P05112) expression in glial cells. Loss-of-function mutations in IL36RN are implicated in DITRA, a recessive autoinflammatory disease characterised by pustular psoriasis.

Properties: Synthesised as inactive precursors, proteolytic processing involving specific N-terminal deletions mediated by neutrophil-derived cathepsin G (P08311), elastase (P08246), or proteinase-3 is required to activate IL36 agonists IL36A (Q9UHA7), IL36B (Q9NZH7) and IL36G (Q9NZH8) as well as the antagonist IL36RN.

Gene Ontology: negative regulation of inflammatory response (GO:0050728); extracellular space (GO:0005615); receptor decoy activity (GO:0140319); decoy receptor complex (GO:0140368)

Components:
1. IL36R (Interleukin-1 receptor-like 2, UniProt Q9HB29), 1 copy
2. IL36RN processed chain (Interleukin-36 receptor antagonist protein, UniProt Q9UBH0-PRO_0000153642), 1 copy

Disease: DITRA [ORDO:404546]: Loss-of-function mutations which cause a rare, genetic, autoinflammatory syndrome with immune deficiency disease characterized by recurrent and severe flares of generalized pustular psoriasis associated with high fever, asthenia, and systemic inflammation, due to IL36R antagonist deficiency. Psoriatic nail changes (e.g. pitting and onychomadesis) and ichthyosis may occasionally be associated.
Reactome: R-HSA-8940997
Evidence: biological system reconstruction evidence based on inference from background scientific knowledge used in manual assertion (ECO:0005547)
References: PMID 35177818, PMID 31736959, PMID 31191535, PMID 21965679, PMID 35679693, PMID 34365521